Speer5-ps1 (MGI:MGI:1917615)
Organism: Mus musculus
Type: Gene Ontology causal activity model

Annotated activities:
- Speer5-ps1 acts causally upstream of or within response to wounding [PMID 24917243]